FOSL1 (FOS like 1, AP-1 transcription factor subunit)
Homo sapiens, CollecTRI

Content: signed transcription factor to target gene interactions collected from curated and text-mined resources

Activated targets (12):
- MMP9 (matrix metallopeptidase 9): ExTRI, NTNU curated; PMID 15319566, 16554298, 17572495, 22514284, 22514348
- MMP2 (matrix metallopeptidase 2): ExTRI, GEREDB; PMID 18288638, 19289495, 20353950
- PCNA (proliferating cell nuclear antigen): GEREDB; PMID 17872495
- IVL (involucrin): DoRothEA-A, ExTRI, GEREDB, HTRI, NTNU curated, TRRUST; PMID 10816578, 11254751, 15790882, 17205062, 17882273, 7759510
- IL11 (interleukin 11): CytReg, ExTRI; PMID 12929935, 22253262, 9488674
- MMP13 (matrix metallopeptidase 13): ExTRI, NTNU curated; PMID 10891395
- IL6 (interleukin 6): CytReg, ExTRI; PMID 11028561, 19687301, 20386569
- MMP1 (matrix metallopeptidase 1): ExTRI, NTNU curated, TRRUST; PMID 10913304, 14519134, 18802113, 21640141, 22437631, 25339983
- MGP (matrix Gla protein): ExTRI, NTNU curated; PMID 19419315
- SPRR1B (small proline rich protein 1B): ExTRI, NTNU curated; PMID 11313996, 12682075
- NOS3 (nitric oxide synthase 3): ExTRI, GEREDB; PMID 20371606
- CCND1 (cyclin D1): GEREDB; PMID 15143165

Repressed targets (11):
- CEBPA (CCAAT enhancer binding protein alpha): ExTRI, NTNU curated; PMID 21486951
- CXCL8 (C-X-C motif chemokine ligand 8): ExTRI, NTNU curated; PMID 15615716
- ELN (elastin): ExTRI, GEREDB, NTNU curated; PMID 10559225, 19682489
- GCLC (glutamate-cysteine ligase catalytic subunit): DoRothEA-A, ExTRI, GEREDB, HTRI, TRRUST; PMID 11912197, 15988009, 16054171
- IL2 (interleukin 2): ExTRI, NTNU curated; PMID 11385624, 1737937
- ITGAV (integrin subunit alpha V): TRRUST; PMID 23319049
- ITGB3 (integrin subunit beta 3): TRRUST; PMID 23319049
- NQO1 (NAD(P)H quinone dehydrogenase 1): ExTRI, NTNU curated; PMID 8962164
- THBD (thrombomodulin): GEREDB; PMID 20472895
- THBS1 (thrombospondin 1): GEREDB; PMID 16598380
- THBS2 (thrombospondin 2): GEREDB; PMID 16598380

Targets with no sign in the literature, counted as activated by default (28):
- CCL2 (C-C motif chemokine ligand 2): ExTRI; PMID 10918580
- CCNA2 (cyclin A2): ExTRI, NTNU curated; PMID 17347653
- CDKN2A (cyclin dependent kinase inhibitor 2A): ExTRI, NTNU curated; PMID 15688012
- CHUK (component of inhibitor of nuclear factor kappa B kinase complex): ExTRI; PMID 23455325
- CLU (clusterin): DoRothEA-A, ExTRI, HTRI, NTNU curated, TRRUST; PMID 10406964
- DCN (decorin): ExTRI; PMID 8798756
- EGF (epidermal growth factor): ExTRI; PMID 21840727
- EGFR (epidermal growth factor receptor): ExTRI; PMID 23455325
- ESR1 (estrogen receptor 1): ExTRI; PMID 9658402
- EZH2 (enhancer of zeste 2 polycomb repressive complex 2 subunit): TRRUST; PMID 23116973
- FGF2 (fibroblast growth factor 2): GEREDB; PMID 16148030
- FN1 (fibronectin 1): ExTRI; PMID 11896591
- GABRB3 (gamma-aminobutyric acid type A receptor subunit beta3): ExTRI; PMID 23319049
- GCM1 (GCM transcription factor 1): ExTRI; PMID 19289495
- IKBKB (inhibitor of nuclear factor kappa B kinase subunit beta): ExTRI; PMID 23455325
- JUNB (JunB proto-oncogene, AP-1 transcription factor subunit): ExTRI, NTNU curated; PMID 21088499
- KAT2B (lysine acetyltransferase 2B): ExTRI; PMID 17882273
- LY6K (lymphocyte antigen 6 family member K): ExTRI; PMID 22988241
- MAPK8 (mitogen-activated protein kinase 8): ExTRI; PMID 20353950
- MMP12 (matrix metallopeptidase 12): HTRI; PMID 12622720
- NOTCH2 (notch receptor 2): ExTRI; PMID 12208848
- NPPA (natriuretic peptide A): ExTRI; PMID 7721415
- PLAUR (plasminogen activator, urokinase receptor): DoRothEA-A, ExTRI, HTRI, NTNU curated, TRRUST; PMID 10471035, 11234878, 16893520, 17510314, 8798512
- POSTN (periostin): ExTRI; PMID 8065334
- SFTPD (surfactant protein D): TRRUST; PMID 10915785
- SNAI1 (snail family transcriptional repressor 1): GEREDB; PMID 19462441
- SNAI2 (snail family transcriptional repressor 2): GEREDB; PMID 19462441
- TGFA (transforming growth factor alpha): ExTRI; PMID 23455325
